Model for C
CARD9 Mediates Dectin-2-induced IκBα Kinase Ubiquitination Leading to Activation of NF-κB in Response to Stimulation by the Hyphal Form of Candida albicans. Liangkuan Bi, et al. J Biol Chem. 2010 Aug 20;285(34):25969-25977. PMC2923990, F7

The model for C. albicans-induced signaling pathways leading to NF-κB activation. The hyphal form of C. albicans recognizes Dectin-2, whereas yeast and β-glucans, such as zymosan, activate Dectin-1. Although both Dectin-1 and Dectin-2 pathways are required for Syk that regulates IKK phosphorylation, CARD9 and Bcl10 are selectively involved in Dectin-2-induced signaling cascades leading to regulation of NEMO ubiquitination. The phosphorylation and ubiquitination of IKK in the Dectin-2-induced signaling pathway are required for activation of the IKK complex for NF-κB activation. LPS and other TLR ligands activate NF-κB through a MyD88-dependent but CARD9-independent pathway.

Text mining of the figure suggests these Homo sapiens genes: TLR2, TLR4, MYD88, SYK, CARD9, BCL10
